Caption: Enriched synaptic long-term potentiation canonical pathway , identified by ingenuity pathway analysis based on differentially expressed genes ( P value < 0.05 ) with the ordinary student’s t -test. The pathway was also detected by onto-tools pathway-express. (A) Week 8 TPM group (29 genes: ATF2, CAMK2D, CAMK2G, CREB1, EP300, GNAQ, GRINA, MAP2K1, MAPK1, MAPK3, PLCB2, PPP1CA, PPP1CB, PPP1CC, PPP1R10, PPP1R12A, PPP1R14B, PPP1R7, PPP3CB, PPP3CC, PRKACA, PRKACB, PRKAR1A, PRKCD, PRKCH, PRKCI, PRKCQ, PRKCZ, and RRAS); and (B) Week 12 TPM group (10 genes; ATF4, CREB5, EP300, GNAQ, KRAS, PPP1R10, PRKACB, PRKAR2A, PRKCB, and PRKCQ). Symbols with a single border represent single genes; those with a double border represent complexes of genes or the possibility that alternative genes might act in the pathway. Red symbols represent up-regulated gene clusters and green symbols represent down-regulated clusters.
Paper: Transcriptome profiling and pathway analysis of genes expressed differentially in participants with or without a positive response to topiramate treatment for methamphetamine addiction. Ming D Li, et al. BMC Med Genomics. 2014;7:65. PMC4279796, F1
Pathway figure: Enriched synaptic long-term potentiation canonical pathway , identified by ingenuity pathway analysis based on differentially expressed genes ( P value  <  0.05 ) with the ordinary student’s t -test
